EC 2.7.1.15: ribokinase

Class: Transferases (EC 2.-.-.-) > Transferring phosphorus-containing groups (EC 2.7.-.-) > Phosphotransferases with an alcohol group as acceptor (EC 2.7.1.-)
Reaction catalysed:
- D-ribose + ATP = D-ribose 5-phosphate + ADP + H(+)
Rhea reactions: D-ribose + ATP = D-ribose 5-phosphate + ADP + H(+) (RHEA:13697)
Comments:
- 2-Deoxy-D-ribose can also act as acceptor.
Cofactors recorded on its proteins: Mg(2+) (15), Mn(2+) (1)
Pathways recorded on its proteins:
- Carbohydrate metabolism; D-ribose degradation; D-ribose 5-phosphate from beta-D-ribopyranose (15)
- Carbohydrate degradation; pentose phosphate pathway; D-ribose 5-phosphate from D-ribulose 5-phosphate (non-oxidative stage) (1)

Swiss-Prot proteins (18 in 17 organisms):
- Arabidopsis thaliana (Mouse-ear cress): RBSK (A1A6H3)
- Bacillus subtilis (strain 168): ccrZ (C0SPC1), rbsK (P36945)
- Dictyostelium discoideum (Social amoeba): rbsk (Q54UQ4)
- Escherichia coli (strain K12): rbsK (P0A9J6)
- Escherichia coli O157:H7: rbsK (P0A9J7)
- Fructilactobacillus sanfranciscensis (strain ATCC 27651 / DSM 20451 / JCM 5668 / CCUG 30143 / KCTC 3205 / NCIMB 702811 / NRRL B-3934 / L-12) (Lactobacillus sanfranciscensis): rbsK/rbiA (P83534)
- Haemophilus influenzae (strain ATCC 51907 / DSM 11121 / KW20 / Rd): rbsK (P44331)
- Halalkalibacterium halodurans (strain ATCC BAA-125 / DSM 18197 / FERM 7344 / JCM 9153 / C-125) (Bacillus halodurans): rbsK (Q9K6K1)
- Homo sapiens (Human): RBKS (Q9H477)
- Lactococcus lactis subsp. lactis (strain IL1403) (Streptococcus lactis): rbsK (Q9CF42)
- Leishmania major: LMJF_27_0420 (E9AD19)
- Mus musculus (Mouse): Rbks (Q8R1Q9)
- Saccharomyces cerevisiae (strain ATCC 204508 / S288c) (Baker's yeast): RBK1 (P25332)
- Schizosaccharomyces pombe (strain 972 / ATCC 24843) (Fission yeast): rbk1 (O60116)
- Staphylococcus aureus (strain COL): rbsK (A0A0H2WZY4)
- Streptococcus pneumoniae (strain ATCC BAA-255 / R6): ccrZ (Q8DQV8)
- Streptococcus pneumoniae serotype 2 (strain D39 / NCTC 7466): ccrZ (A0A0H2ZQL5)
